Reaction: CTP + ADP + phosphate = ATP + Uracil Triphosphate + NH4(+)
Not balanced or not checked.

The same reaction in each source database:
- ModelSEED: ATP + NH3 + Uracil Triphosphate = ADP + Phosphate + CTP

Names: CTP Synthase; JM_Cre_444

Source identifiers: ModelSEED rxn34035
MetaNetX MNXR180518
